Possible Homo sapiens genes, matched automatically to the figure's text: C2, C3, C1GALT1, ST2, ST6GALNAC1

Caption: (a) Vertebrate mucin-type O-glycan synthesis originates from the hydroxyl group of a serine or threonine (S/T) amino acid by the addition of GalNAc by GalNAcT2 to form the Tn antigen structure. C1GalT1 adds β1,3-linked Gal to the initial GalNAcα-S/T to generate the T antigen. The Tn and T antigens can be further elaborated with GlcNAc and NeuNAc in a variety of ways, with a few illustrative examples shown here. (b) Representative schematic of engineered pathway for orthogonal O-glycoprotein synthesis in E. coli. CjGne maintains a pool of UDP-GalNAc that serves as the activated nucleotide sugar donor for AbPglC, which catalyzes the formation of Und-PP-linked GalNAc. EcWbwC extends Und-PP-GalNAc by a single Gal residue, yielding lipid-linked Gal-β1,3-GalNAc. Following flipping of the LLO to the periplasmic face of the cytoplasmic membrane by the native E. coli flippase Wzx, the preassembled T antigen glycan is transferred en bloc to a serine amino acid on a Sec pathway-exported acceptor protein by an O-OST such as NgPglO or NmPglL. It should be noted that the absence of EcWbwC enables generation of Tn-modified acceptor proteins while the further elaboration of Gal-β1,3-GalNAc with additional sugars such as NeuNAc followed by transfer to protein is also possible.
Paper: Engineering orthogonal human O-linked glycoprotein biosynthesis in bacteria. Aravind Natarajan, et al. Nat Chem Biol. ;16(10):1062-1070. PMC7857696, Figure 1
Pathway figure: Natural and synthetic mucin-type O-glycosylation pathways
